Caption: Composite tissue injuries involves multiple immune cells and endogenous immune pathways. Tissue-resident macrophages release chemoattractants triggering neutrophil infiltration and the simultaneous activation of complement pathway molecules in vessels. These events result in increased pro-inflammatory conditions with an increased number of M1-like macrophages. Pro-inflammatory arachidonic acid pathway metabolites, PGE2 and leukotrienes along with pro-inflammatory cytokines result in initiating precursor cells in various damaged tissues. An increase in Th2 immune response is established with an increase in IL10, IL4, and IL3, etc., which propagates M2 macrophages and Tregs that help in inducing cell differentiation and wound healing. A sustained pro-inflammatory reaction for a longer duration than needed results in a chronic wound or delayed wound closure.
Paper: The Role of the Inflammatory Response in Mediating Functional Recovery Following Composite Tissue Injuries. Naveena B. Janakiram, et al. Int J Mol Sci. 2021 Dec;22(24):13552. PMC8705789, F1
Pathway figure: The Inflammatory Response in Mediating Functional Recovery Following Composite Tissue Injuries
